# Transferred to 3.1.21.7
EC 3.1.22.3
Class: Hydrolases > Acting on ester bonds > Endodeoxyribonucleases producing 3'-phosphomonoesters

## Comment
Transferred entry: deoxyribonuclease V. Now EC 3.1.21.7, deoxyribonuclease V

## History
EC 3.1.22.3 created 1978, deleted 2001
